# CTNNBIP1 (catenin beta interacting protein 1)

Organism: Homo sapiens
Source: CollecTRI2
Regulator class: candidate transcription cofactor
Content: signed links from curated resources and from text mining of abstracts (ExTRI2); counts in brackets are statements of an increase or a decrease

Activated targets (11):
- BMP2 (bone morphogenetic protein 2): ExTRI2; PMID 23032104
- CDKN1A (cyclin dependent kinase inhibitor 1A): ExTRI2; PMID 17122440
- COL5A1 (collagen type V alpha 1 chain): ExTRI2; PMID 36181623
- HIF1A (hypoxia inducible factor 1 subunit alpha): ExTRI2; PMID 34900531
- KLK2 (kallikrein related peptidase 2): ExTRI2; PMID 21885566
- KLK3 (kallikrein related peptidase 3): ExTRI2; PMID 21885566
- LEF1 (lymphoid enhancer binding factor 1): ExTRI2; PMID 11751639
- MMP2 (matrix metallopeptidase 2): ExTRI2; PMID 36181623
- MMP3 (matrix metallopeptidase 3): ExTRI2; PMID 36181623
- TGFB1 (transforming growth factor beta 1): ExTRI2; PMID 36181623
- VEGFA (vascular endothelial growth factor A): ExTRI2; PMID 18397998

Repressed targets (15):
- TAGLN (transgelin): ExTRI2; PMID 19344627
- HNF4A (hepatocyte nuclear factor 4 alpha): ExTRI2 (0 up, 2 down); PMID 18977368
- TNF (tumor necrosis factor): ExTRI2; PMID 37479047
- TCF4 (transcription factor 4): ExTRI2; PMID 32531088
- BCL2L1 (BCL2 like 1): ExTRI2; PMID 18511409
- PITX2 (paired like homeodomain 2): ExTRI2 (0 up, 2 down); PMID 20514292
- PPARG (peroxisome proliferator activated receptor gamma): ExTRI2 (2 up, 1 down); PMID 32937668
- MMP7 (matrix metallopeptidase 7): ExTRI2 (0 up, 2 down); PMID 31766223
- ACTA2 (actin alpha 2, smooth muscle): ExTRI2; PMID 23554908
- FN1 (fibronectin 1): ExTRI2; PMID 23554908
- MYC (MYC proto-oncogene, bHLH transcription factor): ExTRI2; PMID 34569368
- CDH5 (cadherin 5): ExTRI2; PMID 18287330
- CCND1 (cyclin D1): ExTRI2 (0 up, 2 down); PMID 34569368, 17122440
- CTNNB1 (catenin beta 1): ExTRI2 (0 up, 16 down); PMID 31766223, 15001424, 25434796, 33123276, 24514042, 30957640, 28273108, 20514292 and 4 more
- NEDD9 (neural precursor cell expressed, developmentally down-regulated 9): ExTRI2; PMID 28273108

Targets with no sign in the literature, given a positive sign by the database's default rules (10):
- SERPINE2 (serpin family E member 2): ExTRI2; PMID 37805599, 37503100
- MMP14 (matrix metallopeptidase 14): TRRUST; PMID 14639622
- ACTA1 (actin alpha 1, skeletal muscle): ExTRI2; PMID 22241478
- SOX9 (SRY-box transcription factor 9): ExTRI2; PMID 23339455
- GLI2 (GLI family zinc finger 2): TRRUST; PMID 19797115
- TCF7 (transcription factor 7): ExTRI2; PMID 29224323
- TCF7L2 (transcription factor 7 like 2): ExTRI2; PMID 12588987
- AR (androgen receptor): ExTRI2; PMID 21885566
- PDX1 (pancreatic and duodenal homeobox 1): ExTRI2; PMID 23339455
- STMN2 (stathmin 2): TRRUST; PMID 16712787
